SWAP complex
Mus musculus, CORUM

SWAP complex has recombination activity and is specific for switching B-cells and prefers S-region substrates.S regions, several kilobase pairs in length, contain short, G-rich repetitive sequence elements, often arranged in tandem arrays (PMID:9642267).

Functions: mitotic recombination; B cell mediated immunity; nucleus
Cell line: B-cell
Purification: affinity chromatography technologies
Reference: PMID 9642267

Subunits (4):
- Parp1 (poly (ADP-ribose) polymerase family, member 1): Poly [ADP-ribose] polymerase 1
- Nucleolin (nucleolin multifunctional protein): Nucleolin
- Npm1 (nucleophosmin 1): Nucleophosmin
- Swap70 (SWA-70 protein): Switch-associated protein 70
